Regulated entity: L3MBTL1
Type: protein
Organism: Homo sapiens
Identifier: Q9Y468
Protein name: Lethal(3)malignant brain tumor-like protein 1

Curated causal relations that act on it:
SVIP (Small VCP/p97-interacting protein) down-regulates the activity of L3MBTL1 by binding.
  Evidence (PMID 29018219; Homo sapiens, HEK-293 cell): In response to DNA damage, VCP/p97, an ATPase which unfolds proteins, removes L3MBTL1 from H4K20me2, creating free H4K20me2 for 53BP1 to bind to (Fig. 3b).